Ortholog: peroxin-26
KEGG ortholog K13340
Symbol: PEX26

Pathways:
* Peroxisome (map04146)

Diseases:
* Neonatal adrenoleukodystrophy (H00177)
* Peroxisome biogenesis disorder (H00205)
* Zellweger syndrome (H01342)

Genes in model organisms:
* Homo sapiens (human): PEX26
* Mus musculus (house mouse): Pex26
* Rattus norvegicus (rat): Pex26
* Danio rerio (zebrafish): pex26

Cross-references:
* TC: 3.A.20.1

References:
* Matsumoto N et al. The pathogenic peroxin Pex26p recruits the Pex1p-Pex6p AAA ATPase complexes to peroxisomes. Nat Cell Biol 5:454-60 (2003) PMID:12717447
